Pathway figure: Double-stranded and single-stranded RNA signaling pathway
Paper: Use of Toll-Like Receptor 3 Agonists Against Respiratory Viral Infections. ME Christopher, et al. Antiinflamm Antiallergy Agents Med Chem. 2011 Oct;10(5):327-338. PMC3552307, F1
Automatic matches of the figure's words to Homo sapiens gene names (unchecked): FADD, TRAF2, TLR9, TLR7, TLR3, MYD88, TRAF3, TRAF6, IRF7, IRF5, IRF3, MKKS

Caption: Double-stranded and single-stranded RNA signaling pathway. Double-stranded RNA is recognized in the cytosol by RIG-I or in the endosome by TLR3, whereas ssRNA is recognized by TLR7 in the endosome. Binding of dsRNA to RIG-I recruits MDA5 and the complex interacts with IPS-1 present in the mitochondrial membrane. Interaction of IPS-1 with TRAF3, NAK-associated protein 1 (NAP1), IKKε and TBK1 results in activation of transcription factors (TFs) IRF3 and IRF7 and induction of type I IFN genes. Interaction of IPS-1 with NF-κB essential modulator (NEMO), receptor-interacting protein 1 (RIP-1) and the IKK complex, or NIK and IKKα results in the release of active NF-κB and induction of various genes encoding pro-inflammatory cytokines and chemokines. In the endosome, binding of dsRNA with TLR3 results in the recruitment of TRIF and RIP-1 which can interact with TRAF6 or TRAF3. Interaction with TRAF6 and IL-1 receptorassociated kinase (IRAK) leads to the induction of pro-inflammatory cytokines through activation of TFs NF-κB and activating protein 1 (AP-1). In the endosome, binding of ssRNA to TLR7 recruits MyD88 which can interact with TRAF6 or TRAF3. The TLR7, MyD88, TRAF6 pathway intersects with the TLR3 TRAF6 pathway to induce pro-inflammatory cytokines and chemokines. The TLR7, MyD88, TRAF3 pathway results in activation of TFs IRF5 and IRF7, resulting in induction of type I IFNs [, ]. Apoptosis is also induced following binding of dsRNA to either TLR3 or RIG-I via FADD/Caspase 8 or TRAF2/Caspase9, respectively []. Influenza virus (IV) NS1 protein can inhibit the signaling pathway by binding to dsRNA preventing its recognition by RIG-I/ TLR3, inhibiting RIG-I, IPS-1, nuclear translocation of IRF3 or IPS-1-induced apoptosis [, ]. RSV NS2 protein can also inhibit RIG-I, IRF3 and IPS-1-induced apoptosis [, ]. SARS-Co-V [] also inhibits IPS-1-induced apoptosis and rhinovirus (RV) [] has been shown to inhibit IPS-1.
